Organism: Escherichia coli O1:K1 / APEC

Sub-pathway: pyridoxine 5'-phosphate from D-erythrose 4-phosphate
Step 1 of 5: D-erythrose-4-phosphate dehydrogenase, gene epd (Ecok1_28570), UniProt A1AFB1, EC 1.2.1.72
  D-erythrose 4-phosphate + NAD(+) + H2O = 4-phospho-D-erythronate + NADH + 2 H(+) [RHEA:12056]
  Location: Cytoplasm
  Function: Catalyzes the NAD-dependent conversion of D-erythrose 4-phosphate to 4-phosphoerythronate.
  Evidence for the pathway: by sequence model
Step 2 of 5: Erythronate-4-phosphate dehydrogenase, gene pdxB (Ecok1_22150), UniProt A1ADG9, EC 1.1.1.290
  4-phospho-D-erythronate + NAD(+) = (R)-3-hydroxy-2-oxo-4-phosphooxybutanoate + NADH + H(+) [RHEA:18829]
  Location: Cytoplasm
  Evidence for the pathway: by sequence model
Step 3 of 5: Phosphoserine aminotransferase, gene serC (Ecok1_08300), UniProt A1A9I4, EC 2.6.1.52
  O-phospho-L-serine + 2-oxoglutarate = 3-phosphooxypyruvate + L-glutamate [RHEA:14329]
  4-(phosphooxy)-L-threonine + 2-oxoglutarate = (R)-3-hydroxy-2-oxo-4-phosphooxybutanoate + L-glutamate [RHEA:16573]
  Cofactors: pyridoxal 5'-phosphate
  Location: Cytoplasm
  Function: Catalyzes the reversible conversion of 3-phosphohydroxypyruvate to phosphoserine and of 3-hydroxy-2-oxo-4-phosphonooxybutanoate to phosphohydroxythreonine.
  Evidence for the pathway: by sequence model

Pathway: pyridoxine 5'-phosphate biosynthesis (cofactor biosynthesis) in Escherichia coli O1:K1 / APEC.
